PITPNA, phosphatidylinositol transfer protein, alpha (Macaca mulatta)

Lipid-related gene in the LIPID MAPS Proteome Database (LMP014579). Gene ID 721228. UniProt H9FVV5.

Alternate names: phosphatidylinositol transfer protein alpha isoform;
Map Location: chromosome:16
GO process: transport (IEA)
GO component: intracellular (IEA)
Domains: Phosphatidylinositol transfer protein; START-like domain